Ryanodine
Rattus norvegicus, Comparative Toxicogenomics Database, MeSH D012433

Interactions in context:
- [Ryanodine co-treated with Thioctic Acid] results in decreased activity of CASP3 protein (PMID 17079870)
- Ryanodine inhibits the reaction [Doxorubicin results in increased activity of CASP3 protein] (PMID 17079870)
- [bastadin 12 co-treated with Ryanodine co-treated with Dizocilpine Maleate] inhibits the reaction [tetrabromobisphenol A results in decreased activity of CAT protein] (PMID 27718046)
- Ryanodine inhibits the reaction [Nicotine results in increased phosphorylation of CREB1 protein] (PMID 21113126)
- 2,3,6,2',3',6'-hexachlorobiphenyl affects the reaction [Ryanodine binds to RYR2 protein] (PMID 18954145)

Effects on cell and tissue processes:
- [bastadin 12 co-treated with Ryanodine co-treated with Dizocilpine Maleate] inhibits the reaction [tetrabromobisphenol A affects calcium ion homeostasis], in Cerebellum, Neurons, Cells, Cultured (PMID 27718046)
- [bastadin 12 co-treated with Ryanodine co-treated with tetrabromobisphenol A] results in increased calcium ion import, in Cerebellum, Neurons, Cells, Cultured (PMID 26215658)
- [bastadin 12 co-treated with Ryanodine] results in increased calcium ion import, in Cerebellum, Neurons, Cells, Cultured (PMID 26215658)
- Dizocilpine Maleate inhibits the reaction [[bastadin 12 co-treated with Ryanodine co-treated with tetrabromobisphenol A] results in increased calcium ion import], in Cerebellum, Neurons, Cells, Cultured (PMID 26215658)
- Dizocilpine Maleate inhibits the reaction [[bastadin 12 co-treated with Ryanodine] results in increased calcium ion import], in Cerebellum, Neurons, Cells, Cultured (PMID 26215658)
- [bastadin 12 co-treated with Dizocilpine Maleate co-treated with Ryanodine] promotes the reaction [Butylated Hydroxyanisole inhibits the reaction [tetrabromobisphenol A results in increased cell death]], in Cerebellum, Neurons, Cells, Cultured (PMID 27718046)
- [bastadin 12 co-treated with Dizocilpine Maleate co-treated with Ryanodine] promotes the reaction [Glutathione inhibits the reaction [tetrabromobisphenol A results in increased cell death]], in Cerebellum, Neurons, Cells, Cultured (PMID 27718046)
- [bastadin 12 co-treated with Ryanodine co-treated with Dizocilpine Maleate] inhibits the reaction [tetrabromobisphenol A results in increased cell death], in Cerebellum, Neurons, Cells, Cultured (PMID 27718046)
- [bastadin 12 co-treated with Dizocilpine Maleate co-treated with Ryanodine] promotes the reaction [Butylated Hydroxyanisole inhibits the reaction [tetrabromobisphenol A results in decreased cell population proliferation]], in Cerebellum, Neurons, Cells, Cultured (PMID 27718046)
- [bastadin 12 co-treated with Dizocilpine Maleate co-treated with Ryanodine] promotes the reaction [Glutathione inhibits the reaction [tetrabromobisphenol A results in decreased cell population proliferation]], in Cerebellum, Neurons, Cells, Cultured (PMID 27718046)
- [bastadin 12 co-treated with Ryanodine co-treated with Dizocilpine Maleate] inhibits the reaction [tetrabromobisphenol A results in decreased cell population proliferation], in Cerebellum, Neurons, Cells, Cultured (PMID 27718046)
- [bastadin 12 co-treated with Ryanodine] inhibits the reaction [tetrabromobisphenol A affects cellular calcium ion homeostasis], in Cerebellum, Neurons, Cells, Cultured, Intracellular Space (PMID 26215658)
- bastadin 12 promotes the reaction [Ryanodine inhibits the reaction [Thapsigargin affects cellular calcium ion homeostasis]], in Cerebellum, Neurons, Cells, Cultured, Intracellular Space (PMID 25371527)
- Dizocilpine Maleate affects the reaction [[bastadin 12 co-treated with Ryanodine] inhibits the reaction [tetrabromobisphenol A affects cellular calcium ion homeostasis]], in Cerebellum, Neurons, Cells, Cultured, Intracellular Space (PMID 26215658)
- [Ryanodine co-treated with bastadin 12] inhibits the reaction [tetrabromobisphenol A affects cellular calcium ion homeostasis], in Cerebellum, Neurons, Cells, Cultured, Intracellular Space (PMID 25371527)
- Ryanodine inhibits the reaction [Thapsigargin affects cellular calcium ion homeostasis], in Cerebellum, Neurons, Cells, Cultured, Intracellular Space (PMID 25371527)
- Ryanodine promotes the reaction [bastadin 12 inhibits the reaction [Thapsigargin affects cellular calcium ion homeostasis]], in Cerebellum, Neurons, Cells, Cultured, Intracellular Space (PMID 25371527)
- [bastadin 12 co-treated with Ryanodine co-treated with Dizocilpine Maleate] inhibits the reaction [tetrabromobisphenol A results in decreased cellular metabolic process], in Cerebellum, Neurons, Cells, Cultured (PMID 26215658)
- [bastadin 12 co-treated with Ryanodine] inhibits the reaction [tetrabromobisphenol A results in decreased cellular metabolic process], in Cerebellum, Neurons, Cells, Cultured (PMID 26215658)
- [Calcium results in increased cellular response to diterpene] which results in increased susceptibility to Ryanodine, in Brain, Endoplasmic Reticulum (PMID 29170096)
- [bastadin 12 co-treated with Ryanodine co-treated with Dizocilpine Maleate] inhibits the reaction [tetrabromobisphenol A results in decreased cellular zinc ion homeostasis], in Cerebellar Cortex, Neurons, Cells, Cultured (PMID 28919410)
- [bastadin 12 co-treated with Ryanodine co-treated with Dizocilpine Maleate] inhibits the reaction [tetrabromobisphenol A affects glutathione biosynthetic process], in Cerebellum, Neurons, Cells, Cultured (PMID 27718046)
- Ryanodine inhibits the reaction [Silicon Dioxide results in increased positive regulation of cytosolic calcium ion concentration], in Pulmonary Artery, Myocytes, Smooth Muscle, Cells, Cultured (PMID 27939335)
- Ryanodine inhibits the reaction [imeglimin promotes the reaction [Glucose results in increased positive regulation of insulin secretion involved in cellular response to glucose stimulus]], in Islets of Langerhans, Cells, Cultured (PMID 33606677)
- [bastadin 12 co-treated with Ryanodine] inhibits the reaction [tetrabromobisphenol A results in increased positive regulation of membrane depolarization], in Cerebellar Cortex, Neurons (PMID 30769291)
- [Calcium co-treated with Ryanodine] results in increased protein binding, in Brain, Endoplasmic Reticulum (PMID 29170096)
- [[Calcium co-treated with Ryanodine] results in increased protein binding] which results in increased regulation of ryanodine-sensitive calcium-release channel activity, in Brain, Endoplasmic Reticulum (PMID 29170096)
- Calcium promotes the reaction [Lead inhibits the reaction [[Calcium co-treated with Ryanodine] results in increased protein binding]], in Brain, Endoplasmic Reticulum (PMID 29170096)
- Calcium promotes the reaction [[Lead inhibits the reaction [[Calcium co-treated with Ryanodine] results in increased protein binding]] which affects regulation of ryanodine-sensitive calcium-release channel activity], in Brain, Endoplasmic Reticulum (PMID 29170096)
- Calcium promotes the reaction [Ryanodine results in increased protein binding], in Brain, Endoplasmic Reticulum (PMID 29170096)
- Calcium promotes the reaction [[Ryanodine results in increased protein binding] which affects regulation of ryanodine-sensitive calcium-release channel activity], in Brain, Endoplasmic Reticulum (PMID 29170096)
- Glutathione inhibits the reaction [Calcium promotes the reaction [Ryanodine results in increased protein binding]], in Brain, Endoplasmic Reticulum (PMID 29170096)
- Glutathione inhibits the reaction [[Calcium promotes the reaction [Ryanodine results in increased protein binding]] which affects regulation of ryanodine-sensitive calcium-release channel activity], in Brain, Endoplasmic Reticulum (PMID 29170096)
- Glutathione promotes the reaction [Lead inhibits the reaction [[Calcium co-treated with Ryanodine] results in increased protein binding]], in Brain, Endoplasmic Reticulum (PMID 29170096)
- Glutathione promotes the reaction [[Lead inhibits the reaction [[Calcium co-treated with Ryanodine] results in increased protein binding]] which affects regulation of ryanodine-sensitive calcium-release channel activity], in Brain, Endoplasmic Reticulum (PMID 29170096)
- Lead inhibits the reaction [[Calcium co-treated with Ryanodine] results in increased protein binding], in Brain, Endoplasmic Reticulum (PMID 29170096)
- Lead inhibits the reaction [[[Calcium co-treated with Ryanodine] results in increased protein binding] which affects regulation of ryanodine-sensitive calcium-release channel activity], in Brain, Endoplasmic Reticulum (PMID 29170096)
- Lead promotes the reaction [Calcium promotes the reaction [Ryanodine results in increased protein binding]], in Brain, Endoplasmic Reticulum (PMID 29170096)
- Lead promotes the reaction [[Calcium promotes the reaction [Ryanodine results in increased protein binding]] which affects regulation of ryanodine-sensitive calcium-release channel activity], in Brain, Endoplasmic Reticulum (PMID 29170096)
- Magnesium inhibits the reaction [Calcium promotes the reaction [Ryanodine results in increased protein binding]], in Brain, Endoplasmic Reticulum (PMID 29170096)
- Magnesium inhibits the reaction [[Calcium promotes the reaction [Ryanodine results in increased protein binding]] which affects regulation of ryanodine-sensitive calcium-release channel activity], in Brain, Endoplasmic Reticulum (PMID 29170096)
- Magnesium promotes the reaction [Lead inhibits the reaction [[Calcium co-treated with Ryanodine] results in increased protein binding]], in Brain, Endoplasmic Reticulum (PMID 29170096)
- Magnesium promotes the reaction [[Lead inhibits the reaction [[Calcium co-treated with Ryanodine] results in increased protein binding]] which affects regulation of ryanodine-sensitive calcium-release channel activity], in Brain, Endoplasmic Reticulum (PMID 29170096)
- [bastadin 12 co-treated with Ryanodine co-treated with Dizocilpine Maleate] inhibits the reaction [tetrabromobisphenol A affects reactive oxygen species biosynthetic process], in Cerebellum, Neurons, Cells, Cultured (PMID 27718046)
- [bastadin 12 co-treated with Ryanodine co-treated with Dizocilpine Maleate] inhibits the reaction [tetrabromobisphenol A affects regulation of mitochondrial membrane potential], in Cerebellum, Neurons, Cells, Cultured (PMID 27718046)
- Ryanodine inhibits the reaction [Caffeine results in increased vasoconstriction], in Aorta (PMID 23177664)
